RHEA:23096: hydroxymethylpyrimidine kinase

Enzyme classification: EC 2.7.1.49, hydroxymethylpyrimidine kinase
Equation: 4-amino-5-hydroxymethyl-2-methylpyrimidine + ATP = 4-amino-2-methyl-5-(phosphooxymethyl)pyrimidine + ADP + H(+)
Left side:
- 4-amino-5-hydroxymethyl-2-methylpyrimidine: CHEBI:16892; formula C6H9N3O, charge 0; SMILES Cc1ncc(CO)c(N)n1
- ATP [ATP(4−)]: CHEBI:30616; formula C10H12N5O13P3, charge -4; SMILES Nc1ncnc2c1ncn2[C@@H]1O[C@H](COP(=O)([O-])OP(=O)([O-])OP(=O)([O-])[O-])[C@@H](O)[C@H]1O
Right side:
- 4-amino-2-methyl-5-(phosphooxymethyl)pyrimidine [4-amino-2-methyl-5-phosphonatooxymethylpyrimidine(2−)]: CHEBI:58354; formula C6H8N3O4P, charge -2; SMILES Cc1ncc(COP(=O)([O-])[O-])c(N)n1
- ADP [ADP(3−)]: CHEBI:456216; formula C10H12N5O10P2, charge -3; SMILES Nc1ncnc2c1ncn2[C@@H]1O[C@H](COP(=O)([O-])OP(=O)([O-])[O-])[C@@H](O)[C@H]1O
- H(+) [hydron]: CHEBI:15378; formula H, charge 1; SMILES [H+]
Reaction SMILES (left to right): CC1=NC=C(CO)C(N)=N1.NC1=NC=NC2=C1N=CN2[C@@H]1O[C@H](COP(=O)([O-])OP(=O)([O-])OP(=O)([O-])[O-])[C@@H](O)[C@H]1O>>CC1=NC=C(COP(=O)([O-])[O-])C(N)=N1.NC1=NC=NC2=C1N=CN2[C@@H]1O[C@H](COP(=O)([O-])OP(=O)([O-])[O-])[C@@H](O)[C@H]1O.[H+]
Status: approved, chemically balanced.
Gene Ontology function: GO:0008902 hydroxymethylpyrimidine kinase activity
Cross-references: EcoCyc OHMETPYRKIN-RXN; MetaCyc OHMETPYRKIN-RXN; KEGG R03471

Enzymes curated in Swiss-Prot (33 proteins, 30 organisms):
- Acinetobacter baumannii (strain IS-123): ACINIS123_0279, Hydroxylmethylpyrimidine kinase (A0A0J9X285; physiological direction left-to-right; experimental; PMID:38306231)
- Bacillus subtilis (strain 168): thiD, Hydroxymethylpyrimidine/phosphomethylpyrimidine kinase (O31620; experimental; PMID:14973012)
- Escherichia coli (strain K12): thiD, Hydroxymethylpyrimidine/phosphomethylpyrimidine kinase (P76422; experimental; PMID:10075431)
- Saccharomyces cerevisiae (strain ATCC 204508 / S288c) (Baker's yeast): THI20, Hydroxymethylpyrimidine/phosphomethylpyrimidine kinase THI20 (Q08224; physiological direction left-to-right; experimental; PMID:15967475); THI21, Hydroxymethylpyrimidine/phosphomethylpyrimidine kinase THI21 (Q08975; curator inference)
- Aquifex aeolicus (strain VF5): thiD, Hydroxymethylpyrimidine/phosphomethylpyrimidine kinase (O67772; by similarity)
- Arabidopsis thaliana (Mouse-ear cress): TH1, Thiamine biosynthetic bifunctional enzyme TH1, chloroplastic (Q5M731; by similarity)
- Brassica napus (Rape): BTH1, Thiamine biosynthetic bifunctional enzyme BTH1, chloroplastic (O48881; by similarity)
- Corynebacterium efficiens (strain DSM 44549 / YS-314 / AJ 12310 / JCM 11189 / NBRC 100395): thiED, Thiamine biosynthesis multifunctional protein ThiED (Q8FTH8; by similarity)
- Corynebacterium glutamicum (strain ATCC 13032 / DSM 20300 / JCM 1318 / BCRC 11384 / CCUG 27702 / LMG 3730 / NBRC 12168 / NCIMB 10025 / NRRL B-2784 / 534): theD, Thiamine biosynthesis multifunctional protein ThiED (Q8NQH1; by similarity)
- Geobacter sulfurreducens (strain ATCC 51573 / DSM 12127 / PCA): thiDE, Thiamine biosynthesis bifunctional protein ThiED (P61422; by similarity)
- Haemophilus influenzae (strain ATCC 51907 / DSM 11121 / KW20 / Rd): thiD, Hydroxymethylpyrimidine/phosphomethylpyrimidine kinase (P44697; by similarity)
- Helicobacter pylori (strain ATCC 700392 / 26695) (Campylobacter pylori): thiD, Hydroxymethylpyrimidine/phosphomethylpyrimidine kinase (O25515; by similarity)
- Helicobacter pylori (strain J99 / ATCC 700824) (Campylobacter pylori J99): thiD, Hydroxymethylpyrimidine/phosphomethylpyrimidine kinase (Q9ZL00; by similarity)
- Methanocaldococcus jannaschii (strain ATCC 43067 / DSM 2661 / JAL-1 / JCM 10045 / NBRC 100440) (Methanococcus jannaschii): thiDN, Bifunctional thiamine biosynthesis protein ThiDN (Q57688; by similarity)
- Mycobacterium bovis (strain ATCC BAA-935 / AF2122/97): thiD, Hydroxymethylpyrimidine/phosphomethylpyrimidine kinase (P66914; by similarity)
- Mycobacterium leprae (strain TN): thiD, Hydroxymethylpyrimidine/phosphomethylpyrimidine kinase (Q9ZBL1; by similarity)
- Mycobacterium tuberculosis (strain ATCC 25618 / H37Rv): thiD, Hydroxymethylpyrimidine/phosphomethylpyrimidine kinase (P9WG77; by similarity)
- Mycobacterium tuberculosis (strain CDC 1551 / Oshkosh): thiD, Hydroxymethylpyrimidine/phosphomethylpyrimidine kinase (P9WG76; by similarity)
- Oryza sativa subsp. japonica (Rice): Os12g0192500, Probable thiamine biosynthetic bifunctional enzyme, chloroplastic (Q2QWK9; by similarity)
- Rhizobium meliloti (strain 1021) (Ensifer meliloti) (Sinorhizobium meliloti): thiD, Hydroxymethylpyrimidine/phosphomethylpyrimidine kinase (P56904; by similarity)
- Salmonella typhimurium (strain LT2 / SGSC1412 / ATCC 700720): thiD, Hydroxymethylpyrimidine/phosphomethylpyrimidine kinase (P55882; by similarity)
- Schizosaccharomyces pombe (strain 972 / ATCC 24843) (Fission yeast): SPBP8B7.17c, Putative hydroxymethylpyrimidine/phosphomethylpyrimidine kinase 1 (O94265; by similarity); SPBP8B7.18c, Putative hydroxymethylpyrimidine/phosphomethylpyrimidine kinase 2 (O94266; by similarity); SPCC18B5.05c, Putative hydroxymethylpyrimidine/phosphomethylpyrimidine kinase C18B5.05c (Q9USL6; by similarity)
- Staphylococcus aureus (strain MRSA252): thiD, Hydroxymethylpyrimidine/phosphomethylpyrimidine kinase (Q6GEY2; by similarity)
- Staphylococcus aureus (strain MSSA476): thiD, Hydroxymethylpyrimidine/phosphomethylpyrimidine kinase (Q6G7L7; by similarity)
- Staphylococcus aureus (strain MW2): thiD, Hydroxymethylpyrimidine/phosphomethylpyrimidine kinase (Q8NVH3; by similarity)
- Staphylococcus aureus (strain Mu50 / ATCC 700699): thiD, Hydroxymethylpyrimidine/phosphomethylpyrimidine kinase (P66915; by similarity)
- Staphylococcus aureus (strain N315): thiD, Hydroxymethylpyrimidine/phosphomethylpyrimidine kinase (P99124; by similarity)
- Streptomyces coelicolor (strain ATCC BAA-471 / A3(2) / M145): thiD, Hydroxymethylpyrimidine/phosphomethylpyrimidine kinase (Q9ZBR6; by similarity)
- Synechococcus elongatus (strain ATCC 33912 / PCC 7942 / FACHB-805) (Anacystis nidulans R2): thiD, Hydroxymethylpyrimidine/phosphomethylpyrimidine kinase (O85786; by similarity)
- Thermotoga maritima (strain ATCC 43589 / DSM 3109 / JCM 10099 / NBRC 100826 / MSB8): thiDN, Bifunctional thiamine biosynthesis protein ThiDN (Q9WZP7; by similarity)

Literature: PMID:38306231, PMID:10075431, PMID:14973012
